# dimethylpropiothetin dethiomethylase
KEGG ortholog K16953
Symbol: dddL
EC: 4.4.1.3

Reactions catalysed
S,S-Dimethyl-beta-propiothetin <=> Dimethyl sulfide + Acrylic acid (R02574)

Pathways
Sulfur metabolism (map00920)
Metabolic pathways (map01100)
Microbial metabolism in diverse environments (map01120)
Sulfur cycle (map01320)

Functional classification
Enzymes > 4. Lyases > 4.4  Carbon-sulfur lyases > 4.4.1  Carbon-sulfur lyases (only sub-subclass identified to date) > 4.4.1.3  dimethylpropiothetin dethiomethylase

Cross-references
GO: 0047869

References
Curson AR et al. Molecular genetic analysis of a dimethylsulfoniopropionate lyase that liberates the climate-changing gas dimethylsulfide in several marine alpha-proteobacteria and Rhodobacter sphaeroides. Environ Microbiol 10:757-67 (2008) doi:10.1111/j.1462-2920.2007.01499.x
Todd JD et al. DddQ, a novel, cupin-containing, dimethylsulfoniopropionate lyase in marine roseobacters and in uncultured marine bacteria. Environ Microbiol 13:427-38 (2011) doi:10.1111/j.1462-2920.2010.02348.x
